Text mining of the figure suggests these Homo sapiens genes: ECSIT, TIRAP, TRAF6, BECN1, MTOR, TRAF3, IRF3

Caption: Schematic roles of TLRs signaling in autophagy and mitochondrial homeostasis. According to the availability of adaptor molecules, activation of TLRs signaling induces MyD88-TRAF6 pathway and TRIF pathway. On one hand, TLRs downstream signaling molecules affect mitochondrial homeostasis via regulating ROS production. On another hand, these molecules are also involved in the formation of autolysosome through regulates activity of autophagy-related genes.
Paper: Autophagy and Mitochondrial Homeostasis During Infection: A Double-Edged Sword. Sutian Wang, et al. Front Cell Dev Biol. 2021;9:738932. PMC8448420, F2
Pathway figure: Autophagy and Mitochondrial Homeostasis During Infection: A Double-Edged Sword
